Regulon: Trp_leader regulon
Species: Serratia proteamaculans 568
Database: RegPrecise 3
Biological process: Tryptophan biosynthesis
Regulator family: RF00513
Regulog: Trp_leader - Enterobacteriales
Regulator type: RNA regulatory element
Size: 6 genes in 1 operons
Method: comparative genomics reconstruction; positions are relative to the first gene's start codon

Regulated operons:
- trpE-trpG-trpD-trpC-trpB-trpA. Element: TTCGTTGGTGGCGTC... at -128 (score 68.9). Genes: trpE (Spro_2667): Anthranilate synthase, aminase component (EC 4.1.3.27); trpG (Spro_2668): anthranilate synthase component II (Glutamine amidotransferase); trpD (Spro_2669): Anthranilate synthase, amidotransferase component (EC 4.1.3.27) / Anthranilate phosphoribosyltransferase (EC 2.4.2.18) # TrpAb/TrpB; trpC (Spro_2670): Indole-3-glycerol phosphate synthase (EC 4.1.1.48) / Phosphoribosylanthranilate isomerase (EC 5.3.1.24); trpB (Spro_2671): Tryptophan synthase beta chain (EC 4.2.1.20); trpA (Spro_2672): Tryptophan synthase alpha chain (EC 4.2.1.20).
